sucrose degradation IV (sucrose phosphorylase) (MetaCyc pathway)

7 reactions in ModelSEED biochemistry, ordered through shared intermediates.

1. beta-D-Glucose 6-phosphate <=> D-fructose-6-phosphate
  beta-D-Glucose 6-phosphate ketol-isomerase, rxn02380; EC 5.3.1.9; dG'0 0.7 +/- 0.3 kcal/mol (openTECR)
2. beta-D-Glucose 6-phosphate <=> beta-D-Fructose 6-phosphate
  glucose-6-phosphate isomerase, rxn20522; EC 5.3.1.9; dG'0 0.7 +/- 0.3 kcal/mol (openTECR)
3. ATP + beta-D-Fructose <=> ADP + H+ + beta-D-Fructose 6-phosphate
  ATP:D-fructose 6-phosphotransferase, rxn15435; EC 2.7.1.1, 2.7.1.4; dG'0 -3.8 +/- 1.5 kcal/mol (dGPredictor)
4. D-glucose-6-phosphate <=> beta-D-Fructose 6-phosphate
  Glucose 6 Phosphate Isomerase, rxn33838; EC 5.3.1.9; dG'0 0.7 +/- 0.3 kcal/mol (openTECR)
5. Phosphate + Sucrose <=> Glucose-1-phosphate + beta-D-Fructose
  disaccharide glucosyltransferase, rxn27255; EC 2.4.1.7; dG'0 -1.8 +/- 0.2 kcal/mol (openTECR)
6. Glucose-1-phosphate <=> D-glucose-6-phosphate
  alpha-D-Glucose 1-phosphate 1,6-phosphomutase, rxn00704; EC 5.4.2.2, 5.4.2.5; dG'0 -1.7 +/- 0.6 kcal/mol (openTECR)
7. Glucose-1-phosphate <=> alpha-D-Glucose 6-phosphate
  phosphoglucose mutase, rxn20583; EC 5.4.2.2; dG'0 -1.7 +/- 0.6 kcal/mol (openTECR)

Classes: Sucrose Degradation; Sugar Degradation; Carbohydrate Degradation; Degradation/Utilization/Assimilation

Contains: D-sorbitol biosynthesis I